Organism: Homo sapiens

Ligands in cell-cell communication lists:
SHBG (Sex hormone-binding globulin): listed by Baccin 2019 (via LIANA), EMBRACE (via LIANA), LRdb, OmniPath ligrecextra, Ramilowski 2015, iTALK; literature supported; PMID 15862967
PECAM1 (Platelet endothelial cell adhesion molecule): listed by CellChatDB v2, ConnectomeDB2025, ICELLNET v2; most lists have ligand and receptor the other way round; PECAM1 signalling; cell-cell contact; Cell adhesion; PMID 17580308
PDPN (Podoplanin): listed by ConnectomeDB2025; PMID 34879110
PRTN3 (Myeloblastin): listed by ConnectomeDB2025; PMID 30236159

Receptor: CD177
Protein name: CD177 antigen